MNXR161091: Phospholipid: diacylglycerol acyltransferase (20:5(5Z,8Z,11Z,14Z,17Z)/20:5(5Z,8Z,11Z,14Z,17Z)/20:4(5Z,8Z,11Z,14Z))

Reaction: 1,2-Diacyl-sn-glycerol(20:5(5Z,8Z,11Z,14Z,17Z)/20:5(5Z,8Z,11Z,14Z,17Z)) (MNXM1091561) + Phosphatidylcholine(22:6(4Z,7Z,10Z,13Z,16Z,19Z)/20:4(5Z,8Z,11Z,14Z)) (MNXM1093820) = 1-22:6(4Z,7Z,10Z,13Z,16Z,19Z)-2-lysophosphatidylcholine (MNXM1091655) + Triacylglycerol (20:5(5Z,8Z,11Z,14Z,17Z)/20:5(5Z,8Z,11Z,14Z,17Z)/20:4(5Z,8Z,11Z,14Z)) (MNXM1094231)
Not balanced or not checked.
Compounds:
- 1,2-Diacyl-sn-glycerol(20:5(5Z,8Z,11Z,14Z,17Z)/20:5(5Z,8Z,11Z,14Z,17Z)) (MNXM1091561; biggM:12dgr205n3)
- Phosphatidylcholine(22:6(4Z,7Z,10Z,13Z,16Z,19Z)/20:4(5Z,8Z,11Z,14Z)) (MNXM1093820; biggM:pc226n3204n6)
- 1-22:6(4Z,7Z,10Z,13Z,16Z,19Z)-2-lysophosphatidylcholine (MNXM1091655; biggM:1agpc226)
- Triacylglycerol (20:5(5Z,8Z,11Z,14Z,17Z)/20:5(5Z,8Z,11Z,14Z,17Z)/20:4(5Z,8Z,11Z,14Z)) (MNXM1094231; biggM:tag205n3205n3204n6)

The same reaction in each source database:
- BiGG PLDAGAT_EPA_EPA_ARA_PC_8_c (Phospholipid: diacylglycerol acyltransferase (20:5(5Z,8Z,11Z,14Z,17Z)/20:5(5Z,8Z,11Z,14Z,17Z)/20:4(5Z,8Z,11Z,14Z))): 1-22:6(4Z,7Z,10Z,13Z,16Z,19Z)-2-lysophosphatidylcholine + Triacylglycerol (20:5(5Z,8Z,11Z,14Z,17Z)/20:5(5Z,8Z,11Z,14Z,17Z)/20:4(5Z,8Z,11Z,14Z)) = 1,2-Diacyl-sn-glycerol(20:5(5Z,8Z,11Z,14Z,17Z)/20:5(5Z,8Z,11Z,14Z,17Z)) + Phosphatidylcholine(22:6(4Z,7Z,10Z,13Z,16Z,19Z)/20:4(5Z,8Z,11Z,14Z))
